Targeting JAK2 in the therapy of myeloproliferative neoplasms
Targeting JAK2 in the therapy of myeloproliferative neoplasms. Mamatha M. Reddy, et al. Expert Opin Ther Targets. ;16(3):313-324. PMC4051134, F3

Functional expression of JAK2 can be blocked at several levels. Deacetylase inhibitors (DACi) increase the acetylation and thus inhibit the chaperone function of HSP90 (heat shock protein 90). Inhibition of HSP90 leads to a reduction in levels of matured JAK2. Specific tyrosine kinase inhibitors prevent activation of downstream signaling cascades. Indicated are drugs that are currently in clinical trials for the treatment of MPNs. (see also http://cliniclatrials.gov)

Candidate Homo sapiens genes, from OCR of the figure and alias matching: JAK2, EPO, EPOR
Candidate Mus musculus genes, from OCR of the figure and alias matching: Jak2, Epo, Epor, ac
